An enzyme

[Reaction]
  ATP + 3,4-dihydroxybenzoate + holo-[aryl-carrier protein] = AMP + diphosphate + 3,4-dihydroxybenzoyl-[aryl-carrier protein] (overall reaction)
  (1a) ATP + 3,4-dihydroxybenzoate = diphosphate + (3,4-dihydroxybenzoyl)adenylate
  (1b) (3,4-dihydroxybenzoyl)adenylate + holo-[aryl-carrier protein] = AMP + 3,4-dihydroxybenzoyl-[aryl-carrier protein]

[Reactions in KEGG]
  ATP + 3,4-Dihydroxybenzoate + Aryl-carrier protein <=> AMP + Diphosphate + 3,4-Dihydroxybenzoyl-[aryl-carrier protein] (R12575)
  ATP + 3,4-Dihydroxybenzoate <=> Diphosphate + (3,4-Dihydroxybenzoyl)adenylate (R12576)
  (3,4-Dihydroxybenzoyl)adenylate + Aryl-carrier protein <=> AMP + 3,4-Dihydroxybenzoyl-[aryl-carrier protein] (R12577)

[Substrates]
  ATP; 3,4-dihydroxybenzoate; holo-[aryl-carrier protein]; (3,4-dihydroxybenzoyl)adenylate

[Products]
  AMP; diphosphate; 3,4-dihydroxybenzoyl-[aryl-carrier protein]; (3,4-dihydroxybenzoyl)adenylate

[Pathways]
  Biosynthesis of siderophore group nonribosomal peptides (map01053)

This enzyme is 3,4-dihydroxybenzoate---[aryl-carrier protein] ligase.
EC 6.2.1.62
Class: Ligases > Forming carbon-sulfur bonds > Acid-thiol ligases
Systematic name: 3,4-dihydroxybenzoate:[aryl-carrier protein] ligase (AMP-forming)
Also called: asbC (gene name)

[Comment]
  The adenylation domain of the enzyme catalyses the activation of 3,4-dihydroxybenzoate to (3,4-dihydroxybenzoyl)adenylate, followed by the transfer of the activated compound to the free thiol of a phosphopantetheine arm of an aryl-carrier protein domain. The aryl-carrier protein domain may be part of the same protein, or of a different protein. This activity is often found as part of a larger non-ribosomal peptide synthase.

[Orthologs]
  3,4-dihydroxybenzoate---[aryl-carrier protein] ligase (asbC, K24110)

[History]
  EC 6.2.1.62 created 2020

[References]
  Pfleger BF et al. Characterization and analysis of early enzymes for petrobactin biosynthesis in Bacillus anthracis. Biochemistry 46:4147-57 (2007) PMID:17346033
